Pathway figure: Proposed effect of low-dose PFESA-BP2 exposure on the hepatic fibrosis signaling pathway in the liver [59]
Paper: Dose-Dependent PFESA-BP2 Exposure Increases Risk of Liver Toxicity and Hepatocellular Carcinoma. Grace Kostecki, et al. Curr Issues Mol Biol. 2025 Feb;47(2). PMC11854358, F7
Candidate Homo sapiens genes, from OCR of the figure and alias matching: EGFR, MYC, CCNA2, CDK1, BIRC5, IGF1

Caption: The proposed effect of low-dose PFESA-BP2 exposure on the hepatic fibrosis signaling pathway in the liver [59]. This figure depicts key genes involved in hepatic fibrosis, including MYC, EGFR, IGF1, CCNA2, CDK1, and BIRC5, which are all upregulated in response to PFESA-BP2 (indicated in orange). Therefore, PFESA-BP2-induced hepatic fibrosis might result in the activation of the PI3K-Akt pathway, increased collagen production, and ECM protease inhibition, key factors in fibrosis development
